Organism: Fragaria vesca
Source: GreenCells
Tissue: leaf

Published markers (6):
- LOC101292735 (transcription factor WER):  -
- LOC101298527 (probable sulfate transporter 3.4):  -
- LOC101299291 (sulfate transporter 3.1-like):  -
- LOC101299577 (sulfate transporter 3.1-like):  -
- LOC101301281 (transcription factor MYB59):  -
- LOC101312043 (myb-related protein 305):  -

Cell type: Xylem parenchymal, leaf
